One subsystem of Sco-GEM, a genome-scale metabolic model of Streptomyces coelicolor A3(2): 1 reaction.
The model file names no subsystems; reactions are grouped by the subsystem or pathway that their identifiers have in BiGG, VMH, KEGG or MetaCyc, so a group may be only a fragment of its pathway.

1. 4,5-seco-dopa dehydratase (spontaneous)
   4,5-seco-dopa → betalamate + H2O + H+  (cytoplasm)
   KEGG R08837; MetaNetX MNXR112330

Subsystem: Betalain biosynthesis